# Brachyoside B
KEGG compound C23247
Also called: Cycloastragenol-6-O-beta-D-glucoside

## Properties
Formula: C36H60O10
Exact mass: 652.4186
Mol weight: 652.85

## Pathways
Biosynthesis of various plant secondary metabolites (map00999)

## Cross-references
PubChem: 533483035
